iYali: Lysine biosynthesis
Organism: Yarrowia lipolytica
5 reactions and 3 genes.

1. 2-methylcitrate dehydratase (y000027), EC 4.2.1.36
   homocitrate <-> but-1-ene-1,2,4-tricarboxylic acid + H2O  (mitochondrion)
   Genes: YALI0E02728g
   Evidence: PMID 5908136
   Note: Reaction included due to orthology and bidirectional BLAST with S. cerevisiae gene, added by getModelFromHomology

2. homoacontinate hydratase (y000542), EC 4.2.1.36
   but-1-ene-1,2,4-tricarboxylic acid + H2O <-> homoisocitrate  (mitochondrion)
   Genes: YALI0E02728g
   Evidence: PMID 2507177
   Note: Reaction included due to orthology and bidirectional BLAST with S. cerevisiae gene, added by getModelFromHomology

3. homoisocitrate dehydrogenase (y000545), EC 1.1.1.87
   homoisocitrate + NAD -> 2-oxoadipic acid + CO2 + H+ + NADH  (mitochondrion)
   Genes: YALI0D10593g
   Evidence: PMID 10714900
   Note: Reaction included due to orthology and bidirectional BLAST with S. cerevisiae gene, added by getModelFromHomology

4. homoserine dehydrogenase (NADH) (y000546), EC 1.1.1.3
   H+ + L-aspartate 4-semialdehyde + NADH -> L-homoserine + NAD  (cytoplasm)
   Genes: YALI0D01089g
   Evidence: PMID 8500624, 11341914
   Note: Reaction included due to orthology and bidirectional BLAST with S. cerevisiae gene, added by getModelFromHomology

5. homoserine dehydrogenase (NADP) (y000547), EC 1.1.1.3
   H+ + L-aspartate 4-semialdehyde + NADPH -> L-homoserine + NADP(+)  (cytoplasm)
   Genes: YALI0D01089g
   Evidence: PMID 8500624
   Note: Reaction included due to orthology and bidirectional BLAST with S. cerevisiae gene, added by getModelFromHomology

Genes: YALI0E02728g, YALI0D10593g, YALI0D01089g